A human gene variant entry

Variations:
  mutations; OmimVar: 606347

Networks:
  NLR signaling (nt06521)

Diseases:
  Pyogenic sterile arthritis, pyoderma gangrenosum, and acne syndrome (H00287)

This variant is PSTPIP1 mutation.
KEGG variant 9051v1, Homo sapiens
Type: Gain of function
Gene: PSTPIP1  proline-serine-threonine phosphatase-interacting protein 1 isoform 1

References:
  Masumoto J et al. Molecular biology of autoinflammatory diseases. Inflamm Regen 41:33 (2021) doi:10.1186/s41232-021-00181-8
  Manthiram K et al. The monogenic autoinflammatory diseases define new pathways in human innate immunity and inflammation. Nat Immunol 18:832-842 (2017) doi:10.1038/ni.3777
